Organism: Bos taurus
Type: enzyme
General function: Amino acid transport and metabolism

Associated metabolites:
D-Glutamic acid

Protein: Glutamate receptor, ionotropic, kainate 5 (gene GRIK5, UniProt Q2HJD2, BMDBP02557)